NFYC: pathway-derived functional interactions
Reactome functional interaction network. Organism: Homo sapiens.

NFYC acts on [activation, same complex, shared input] MAX, MYC.
NFYC acts on and is inhibited (-) by [activation, inhibition] MTF1.
NFYC is acted on by [expression control] CEBPA.
NFYC is functionally linked, without direction, to [same complex, same reaction, shared input] CREBBP.
NFYC is functionally linked, without direction, to [same complex, same reaction] NFYA, NFYB.
NFYC is functionally linked, without direction, to [same complex, shared input] EP300, FOXO1, FOXO3, SP1, SREBF1, SREBF2, TP53.
NFYC is functionally linked, without direction, to [same reaction] ATF4, ATF6, CARM1, CHD9, DDIT3, HELZ2, MED1, NCOA1, NCOA2, NCOA6, PPARA, RXRA, SMARCD3, TBL1X, TBL1XR1, TGS1.